Complex: Mitochondrial 2-oxoglutarate dehydrogenase complex, ODGH variant
Organism: Drosophila melanogaster
Complex Portal accession: CPX-9042

Catalyzes the oxidative decarboxylation of alpha-ketoglutarate to succinyl-CoA, NADH and CO2 in the tricarboxylic acid (TCA) cycle. Succinyl-CoA is then converted to succinate by succinyl-CoA synthetase. The enzyme complex thus generates metabolites and reduced electron carriers for oxidative phosphorylation.

Properties: The enzyme complex is composed of multiples of three subunits. The alpha-KGDHC subunit serves as a structural core unit. The Ogdh and E3 subunits sit in the periphery of the E2 core

Gene Ontology: oxoglutarate dehydrogenase complex (GO:0045252); tricarboxylic acid cycle (GO:0006099); oxoglutarate dehydrogenase (succinyl-transferring) activity (GO:0004591); mitochondrion (GO:0005739); 2-oxoglutarate metabolic process (GO:0006103)

Components:
Ogdh (UniProt A8JNU6)
FAD(3-) (CHEBI:57692)
thiamine(1+) diphosphate(3-) (CHEBI:58937)
(R)-lipoate (CHEBI:83088)
CG5214 (UniProt Q9VGQ1)
CG7430 (UniProt Q9VVL7)

EC: 1.2.4.2, 2.3.1.61, 1.8.1.4
Rhea reactions: RHEA:12188, RHEA:15213, RHEA:15045
Evidence: biological system reconstruction evidence based on inference from background scientific knowledge used in manual assertion (ECO:0005547)
References: PMID 37272588